Candidate Homo sapiens genes, from OCR of the figure and alias matching: CGAS, RICTOR, IRF3, TBK1

Caption: (A) mTOR’s role in STING-mediated antiviral responses. Sensors (e.g. cGAS, IFI16, DNA-PK) activate STING, which induces ER stress. mTOR is central to the antiviral response as: 1) mTORC2 regulates cGAS stability; 2) reducing mTORC1 activity resolves STING-induced ER stress into an interferon response; 3) mTORC1 enhances translation of ISGs after they are induced. As lowering mTORC1 activity to resolve ER stress results in lower ISG translation and stimulates mTORC2 that degrades cGAS, mTORC1-mTORC2 crosstalk carefully balances the host response pathway. HSV-1 replicates in the nucleus and does not need to disrupt mTORC1-mTORC2 crosstalk to counter cGAS, but instead encodes antagonists of nuclear sensors (e.g. IFI16, DNA-PK) as well as IFNs and PKR. (B) Poxvirus F17 blocks STING-mediated antiviral responses. By disrupting the mTORC1-mTORC2 regulatory circuit, F17 drives cGAS degradation while also blocking STING-mediated ER-stress resolution and IRF3 translocation to the nucleus. This broadly counters other DNA sensors that also signal through STING, complementing the activities of sensor-specific antagonists. While disrupting sensing this dysregulation strategy retains the benefits of mTOR-mediated stimulation of viral protein synthesis.
Paper: Poxviruses evade cytosolic sensing through disruption of an mTORC1-mTORC2 regulatory circuit. Nathan Meade, et al. Cell. 2018 Aug 23;174(5):1143-1157.e17. PMC6172959, F7
Pathway figure: Poxviruses evade cytosolic sensing through disruption of an mTORC1-mTORC2 regulatory circuit
